Receptor: CACNA1G
Organism: Homo sapiens
Protein name: Voltage-dependent T-type calcium channel subunit alpha-1G

Ligands in cell-cell communication lists:
Anandamide: listed by MEBOCOST, MetaLinksDB; metabolite channel; metabolite activation; metabolite inhibition